MIBiG BGC0000227: granaticin

Organism: Streptomyces violaceoruber (NCBI taxon 1935)
Biosynthetic class: PKS, Type II
Locus: AJ011500.1
Annotation: completeness complete, quality questionable.

Compounds
- granaticin: C22H20O10, 444.1056 Da; SMILES C[C@@H]1[C@]2(c3c(c(c4c(c3O)C(=O)C5=C(C4=O)[C@H]6[C@H](CC(=O)O6)OC5C)O)[C@@H](O1)C[C@H]2O)O; bioactivity: antibacterial

Genes, in cluster order
- gra-orf7 (CAA09628.1): putative serine-threonine protein kinase. predicted role: regulatory; domains Pkinase
- gra-orf8 (CAA09629.1)
- gra-orf9 (CAA09630.1): pathway-specific transcriptional activator. predicted role: regulatory
- gra-orf10 (CAA09631.1): putative two-component response regulator. predicted role: regulatory
- gra-orf11 (CAA09632.1): putative two-component sensory kinase. predicted role: regulatory
- gra-orf12 (CAA09633.1). predicted role: biosynthetic; domains Goadsporin_CD_RRE, NHLP_CD_RRE, TIGR03882, YcaO, TIGR03604
- gra-orf13 (CAA09634.1)
- gra-orf14 (CAA09635.1): putative glycosyl transferase. predicted role: biosynthetic, additional; domains MGT
- gra-orf15 (CAA09636.1): putative transmembrane protein. predicted role: transport
- gra-orf16 (CAA09637.1): putative dTDP-1-glucose synthase. predicted role: biosynthetic, additional; domains NTP_transf_3
- gra-orf17 (CAA09638.1): putative dTDP-glucose-4,6-dehydratase. predicted role: biosynthetic, additional; domain order NAD_binding_4
- gra-0rf-18 (CAA09639.1): putative cyclase-dehydratase
- gra-orf19 (CAA09640.1): putative disulphide bond-forming protein
- gra-orf20 (CAA09641.1): putative transcriptional activator. predicted role: regulatory
- gra-orf21 (CAA09642.1): putative hydroxylase. predicted role: biosynthetic, additional
- gra-orf22 (CAA09643.1): putative dTDP4-keto-6-deoxyhexose reductase. predicted role: biosynthetic, additional
- gra-orf23 (CAA09644.1): putative CDP-4-keto-6-deoxyglucose-3-dehydratase (E1). predicted role: biosynthetic, additional; domains DegT_DnrJ_EryC1
- gra-orf24 (CAA09645.1)
- gra-orf25 (CAA09646.1): putative dTDP-4-keto-6-deoxyglucose-2,3-dehydratase. predicted role: biosynthetic, additional; domains dTDP_sugar_isom
- gra-orf26 (CAA09647.1). predicted role: biosynthetic, additional
- gra-orf27 (CAA09648.1): putative dTDP-4-keto-6-deoxyglucose-3,5-epimerase
- gra-orf28 (CAA09649.1)
- gra-orf29 (CAA09650.1): putative FMN-dependent monooxygenase. predicted role: biosynthetic, additional
- gra-orf6 (CAA09651.1). predicted role: biosynthetic, additional; domain order PKS_KR
- gra-orf5 (CAA09652.1): polyketide ketoreductase. predicted role: biosynthetic, additional; domain order PKS_KR
- gra-orf1 (CAA09653.1): polyketide synthase keto-acyl synthase. predicted role: biosynthetic; domain order PKS_KS(Iterative-KS)
- gra-orf2 (CAA09654.1): polyketide synthase chain length factor. predicted role: biosynthetic; domain order PKS_KS(Iterative-KS)
- gra-orf3 (CAA09655.1): acyl carrier protein. predicted role: biosynthetic, additional; domain order PP-binding
- gra-orf4 (CAA09656.1): aromatase. predicted role: biosynthetic, additional; domain order Polyketide_cyc2
- gra-orf30 (CAA09657.1)
- gra-orf31 (CAA09658.1)
- gra-orf32 (CAA09659.1). predicted role: biosynthetic, additional
- gra-orf33 (CAA09660.1): cyclase. predicted role: resistance
- gra-orf34 (CAA09661.1): putative FMN:NADH oxidoreductase. predicted role: biosynthetic, additional
- gra-orf35 (CAA09662.1)
- gra-orf36 (CAA09663.1)
- gra-orf37 (CAA09664.1): putative transcriptional activator

References: PMID 2583128, PMID 7476861, PMID 9831526